Cobalamin regulon
Pseudomonas putida KT2440, RegPrecise 3

Biological process: Cobalamin biosynthesis
Effector: Adenosylcobalamin
Regulator family: RF00174
Regulog: Cobalamin - Pseudomonadaceae
Regulator type: RNA regulatory element
Size: 18 genes in 4 operons
Method: comparative genomics reconstruction; positions are relative to the first gene's start codon

Regulated operons:
- cobW-PP3507-chII-chlD. Element: CGTAGCCTTGCCACT... at -307 (score 100.8). Genes: cobW (PP3508): CobW GTPase involved in cobalt insertion for B12 biosynthesis; PP3507: CobN component of cobalt chelatase involved in B12 biosynthesis; chII (PP3506): ChlI component of cobalt chelatase involved in B12 biosynthesis; chlD (PP3505): ChlD component of cobalt chelatase involved in B12 biosynthesis.
- btuB. Element: CAGATGCGCGCCAGT... at -258 (score 119.2). Genes: btuB (PP2420): Outer membrane vitamin B12 receptor BtuB.
- btuF-btuC-btuD. Element: GTCTACCATGCGGGC... at -226 (score 102.8). Genes: btuF (PP2418): Vitamin B12 ABC transporter, B12-binding component BtuF; btuC (PP2417): Vitamin B12 ABC transporter, permease component BtuC; btuD (PP2416): Vitamin B12 ABC transporter, ATPase component BtuD.
- btuR-cbiA-bluB-cbiB-cobD-cbiP-cobU-cobT-cobC-cobS. Element: CTTCGCGGCGTGTTT... at -340 (score 87.4). Genes: btuR (PP1672): Cob(I)alamin adenosyltransferase (EC 2.5.1.17); cbiA (PP1673): Cobyrinic acid A,C-diamide synthase; bluB (PP1674): Cobalamin biosynthesis protein BluB @ 5,6-dimethylbenzimidazole synthase, flavin destructase family; cbiB (PP1675): Adenosylcobinamide-phosphate synthase; cobD (PP1676): L-threonine 3-O-phosphate decarboxylase (EC 4.1.1.81); cbiP (PP1677): Cobyric acid synthase; cobU (PP1678): Adenosylcobinamide-phosphate guanylyltransferase (EC 2.7.7.62); cobT (PP1679): Nicotinate-nucleotide--dimethylbenzimidazole phosphoribosyltransferase (EC 2.4.2.21); cobC (PP1680): Alpha-ribazole-5'-phosphate phosphatase (EC 3.1.3.73); cobS (PP1681): Cobalamin synthase.
